a 1-O-octadecyl-2-acyl-sn-glycero-3-phosphoethanolamine + 2 Fe(II)-[cytochrome b5] + O2 + 2 H(+) = a 1-O-(1Z-octadecenyl)-2-acyl-sn-glycero-3-phosphoethanolamine + 2 Fe(III)-[cytochrome b5] + 2 H2O
Rhea reaction RHEA:61964

Left side:
- a 1-O-octadecyl-2-acyl-sn-glycero-3-phosphoethanolamine [1-O-octadecyl-2-acyl-sn-glycero-3-phosphoethanolamine zwitterion]: CHEBI:145187; formula C24H49NO7PR, charge 0; SMILES [1*]C(=O)O[C@H](COCCCCCCCCCCCCCCCCCC)COP(=O)([O-])OCC[NH3+]
- O2 [dioxygen]: CHEBI:15379; formula O2, charge 0; SMILES O=O
- 2 x Fe(II)-[cytochrome b5]: GENERIC:10438; reactive part Fe(2+) (CHEBI:29033)
- 2 x H(+) [hydron]: CHEBI:15378; formula H, charge 1; SMILES [H+]
Right side:
- a 1-O-(1Z-octadecenyl)-2-acyl-sn-glycero-3-phosphoethanolamine [1-O-(1Z-octadecenyl)-2-acyl-sn-glycero-3-phosphoethanolamine zwitterion]: CHEBI:145182; formula C24H47NO7PR, charge 0; SMILES [1*]C(=O)O[C@H](CO/C=C\CCCCCCCCCCCCCCCC)COP(=O)([O-])OCC[NH3+]
- 2 x Fe(III)-[cytochrome b5]: GENERIC:10439; reactive part Fe(3+) (CHEBI:29034)
- 2 x H2O [water]: CHEBI:15377; formula H2O, charge 0; SMILES O
Reaction SMILES (left to right): [1*]C(=O)O[C@H](COCCCCCCCCCCCCCCCCCC)COP(=O)([O-])OCC[NH3+].[Fe+2].[Fe+2].O=O.[H+].[H+]>>[1*]C(=O)O[C@H](CO/C=C\CCCCCCCCCCCCCCCC)COP(=O)([O-])OCC[NH3+].[Fe+3].[Fe+3].[H]O[H].[H]O[H]
Status: approved, chemically balanced.
Gene Ontology function: GO:0050207 plasmanylethanolamine desaturase activity
Specific form of: a 1-(1,2-saturated alkyl)-2-acyl-sn-glycero-3-phosphoethanolamine + 2 Fe(II)-[cytochrome b5] + O2 + 2 H(+) = a 1-O-(1Z-alkenyl)-2-acyl-sn-glycero-3-phosphoethanolamine + 2 Fe(III)-[cytochrome b5] + 2 H2O (RHEA:22956)
General form of 1 reaction(s):
- 1-O-octadecyl-2-(9Z-octadecenoyl)-sn-glycero-3-phosphoethanolamine + 2 Fe(II)-[cytochrome b5] + O2 + 2 H(+) = 1-(1Z-octadecenyl)-2-(9Z-octadecenoyl)-sn-glycero-3-phosphoethanolamine + 2 Fe(III)-[cytochrome b5] + 2 H2O (RHEA:61956)

Enzymes curated in Swiss-Prot (3 proteins, 3 organisms):
- Homo sapiens (Human): PEDS1, Plasmanylethanolamine desaturase 1 (A5PLL7; physiological direction left-to-right; experimental; PMID:31604315)
- Bos taurus (Bovine): PEDS1, Plasmanylethanolamine desaturase 1 (A6QLM0; physiological direction left-to-right; by similarity)
- Mus musculus (Mouse): Peds1, Plasmanylethanolamine desaturase 1 (Q99LQ7; physiological direction left-to-right; by similarity)

Literature: PMID:31604315
